Ortholog: CD84 antigen
KEGG ortholog K06511
Symbol: CD84

## Pathways
* IgSF CAM signaling (map04517)

## Functional classification
* KEGG Orthology (KO) > Brite Hierarchies > Protein families: signaling and cellular processes > Cell adhesion molecules
* KEGG Orthology (KO) > Brite Hierarchies > Protein families: signaling and cellular processes > CD molecules
* Cell adhesion molecules > Immunoglobulin superfamily > SLAM/CD2 family
* CD molecules > Proteins

## Genes in model organisms
* Homo sapiens (human): CD84
* Mus musculus (house mouse): Cd84
* Rattus norvegicus (rat): Cd84
* Danio rerio (zebrafish): si:cabz01074946.1

## References
* Martin M et al. CD84 functions as a homophilic adhesion molecule and enhances IFN-gamma secretion: adhesion is mediated by Ig-like domain 1. J Immunol 167:3668-76 (2001) doi:10.4049/jimmunol.167.7.3668
